Pathway figure: The preparation and therapeutic mechanism of personalized biomimetic bio-cornea (DBC@L-Cel)
Paper: PMC12804008
